A human signalling or metabolic network element (an asterisk marks a variant)

Definition:
GHRH -> GHRHR -> GNAS -> ADCY -> cAMP -> PKA -> CREB => POU1F1 => (GH1,GH2)

Steps:
(1) GHRH activates GHRHR.
(2) GHRHR activates GNAS.
(3) GNAS activates ADCY (ADCY1, ADCY2, ADCY3, ADCY4, ADCY5, ADCY6, ADCY7, ADCY8, ADCY9).
(4) ADCY leads to cAMP (3', 5'-Cyclic AMP).
(5) cAMP activates PKA (PRKACA+PRKACB+PRKACG).
(6) PKA activates CREB (CREB3, CREB1, ATF2, ATF6B, CREB3L4, ATF4, CREB3L2, CREB3L3, CREB3L1, CREB5).
(7) CREB induces expression of POU1F1.
(8) POU1F1 induces expression of (GH1,GH2).

Metabolites:
  3',5'-Cyclic AMP (C00575)

Genes:
  GHRH; growth hormone releasing hormone (GeneID 2691)
  GHRHR; growth hormone releasing hormone receptor (GeneID 2692)
  GNAS; GNAS complex locus (GeneID 2778)
  ADCY1; adenylate cyclase 1 (GeneID 107)
  ADCY2; adenylate cyclase 2 (GeneID 108)
  ADCY3; adenylate cyclase 3 (GeneID 109)
  ADCY4; adenylate cyclase 4 (GeneID 196883)
  ADCY5; adenylate cyclase 5 (GeneID 111)
  ADCY6; adenylate cyclase 6 (GeneID 112)
  ADCY7; adenylate cyclase 7 (GeneID 113)
  ADCY8; adenylate cyclase 8 (GeneID 114)
  ADCY9; adenylate cyclase 9 (GeneID 115)
  PRKACA; protein kinase cAMP-activated catalytic subunit alpha (GeneID 5566)
  PRKACB; protein kinase cAMP-activated catalytic subunit beta (GeneID 5567)
  PRKACG; protein kinase cAMP-activated catalytic subunit gamma (GeneID 5568)
  CREB3; cAMP responsive element binding protein 3 (GeneID 10488)
  CREB1; cAMP responsive element binding protein 1 (GeneID 1385)
  ATF2; activating transcription factor 2 (GeneID 1386)
  ATF6B; activating transcription factor 6 beta (GeneID 1388)
  CREB3L4; cAMP responsive element binding protein 3 like 4 (GeneID 148327)
  ATF4; activating transcription factor 4 (GeneID 468)
  CREB3L2; cAMP responsive element binding protein 3 like 2 (GeneID 64764)
  CREB3L3; cAMP responsive element binding protein 3 like 3 (GeneID 84699)
  CREB3L1; cAMP responsive element binding protein 3 like 1 (GeneID 90993)
  CREB5; cAMP responsive element binding protein 5 (GeneID 9586)
  POU1F1; POU class 1 homeobox 1 (GeneID 5449)
  GH1; growth hormone 1 (GeneID 2688)
  GH2; growth hormone 2 (GeneID 2689)

The network described above: GHRHR-PKA-GH signaling pathway
KEGG network element N00910, Homo sapiens
Type: Reference

Network maps:
  GHRH-GH-IGF signaling (nt06324)

Pathways:
  Growth hormone synthesis, secretion and action (hsa04935)

References:
  Bertherat J. Nuclear effects of the cAMP pathway activation in somatotrophs. Horm Res 47:245-50 (1997) PMID:9167959
  Tuggle CK and Trenkle A. Control of growth hormone synthesis. Domest Anim Endocrinol 13:1-33 (1996) PMID:8625613
  Lengyel AM. From growth hormone-releasing peptides to ghrelin: discovery of new modulators of GH secretion. Arq Bras Endocrinol Metabol 50:17-24 (2006) PMID:16628271
